A lipid-related gene of Escherichia coli K-12 (LIPID MAPS Proteome Database).

Summary: The lipopolysaccharide of Escherichia coli K-12 consists of two major components: the hydrophobic lipid A moiety inserted into the outer membrane and the phosphorylated core oligosaccharide . [More information is available at EcoCyc: EG11353].
KEGG pathways: Lipopolysaccharide biosynthesis; Metabolic pathways
BioCyc pathways: Lipid A-core biosynthesis; superpathway of lipopolysaccharide biosynthesis
GO function: lipopolysaccharide 3-alpha-galactosyltransferase activity (IEA); lipopolysaccharide glucosyltransferase I activity (IMP)
GO process: lipopolysaccharide core region biosynthetic process (IMP)
Domains: Glyco_transf_8N; Glycosyl transferase, family 8; Nucleotide-diphospho-sugar transferases

This is waaJ, lipopolysaccharide 1,2-glucosyltransferase; UDP-glucose:(glucosyl)LPS alpha-1,2-glucosyltransferase (Escherichia coli K-12).